MNXR206432: reaction in the MetaNetX namespace

Reaction: prontosil [side 1] = prontosil [side 2]
Mass and charge balanced. Transport between compartments.
Compounds:
- prontosil (MNXM78168; chebi:8464), C12H13N5O2S, charge 0, SMILES NC1=CC(N)=C(/N=N/C2=CC=C(S(N)(=O)=O)C=C2)C=C1

The same reaction in each source database:
- VMH PRONTte: Prontosil [cytosol] => Prontosil [extracellular]
- VMH PRONTtepp: Prontosil [cytosol] => Prontosil [periplasm]
- VMH PRONTtex: Prontosil [extracellular] => Prontosil [periplasm]
